vegfba (ZFIN:ZDB-GENE-120510-3)
Organism: Danio rerio
Type: Gene Ontology causal activity model

Annotated activities:
- vegfba acts causally upstream of or within cerebellum vasculature development [PMID 26483474]
- vegfba acts causally upstream of or within neuron development [PMID 26483474]